Left side:
- (2E,9Z)-octadecadienoyl-CoA [(2E,9Z)-octadecadienoyl-CoA(4−)]: CHEBI:77553; formula C39H62N7O17P3S, charge -4; SMILES CCCCCCCC/C=C\CCCCC/C=C/C(=O)SCCNC(=O)CCNC(=O)[C@H](O)C(C)(C)COP(=O)([O-])OP(=O)([O-])OC[C@H]1O[C@@H](n2cnc3c(N)ncnc32)[C@H](O)[C@@H]1OP(=O)([O-])[O-]
- H2O [water]: CHEBI:15377; formula H2O, charge 0; SMILES O
Right side:
- (3S)-hydroxy-(9Z-octadecenoyl)-CoA [(3S)-3-hydroxyoleoyl-CoA(4−)]: CHEBI:87687; formula C39H64N7O18P3S, charge -4; SMILES CCCCCCCC/C=C\CCCCC[C@H](O)CC(=O)SCCNC(=O)CCNC(=O)[C@H](O)C(C)(C)COP(=O)([O-])OP(=O)([O-])OC[C@H]1O[C@@H](n2cnc3c(N)ncnc32)[C@H](O)[C@@H]1OP(=O)([O-])[O-]
Reaction SMILES (left to right): CCCCCCCC/C=C\CCCCC/C=C/C(=O)SCCNC(=O)CCNC(=O)[C@H](O)C(C)(C)COP(=O)([O-])OP(=O)([O-])OC[C@H]1O[C@@H](N2C=NC3=C2N=CN=C3N)[C@H](O)[C@@H]1OP(=O)([O-])[O-].[H]O[H]>>CCCCCCCC/C=C\CCCCC[C@H](O)CC(=O)SCCNC(=O)CCNC(=O)[C@H](O)C(C)(C)COP(=O)([O-])OP(=O)([O-])OC[C@H]1O[C@@H](N2C=NC3=C2N=CN=C3N)[C@H](O)[C@@H]1OP(=O)([O-])[O-]
Status: approved, chemically balanced.

Enzymes curated in Swiss-Prot (4 proteins, 4 organisms):
- Homo sapiens (Human): HADHA, Trifunctional enzyme subunit alpha, mitochondrial (P40939; physiological direction left-to-right; curator inference; PMID:1550553, PMID:38372965, PMID:8135828, PMID:8163672)
- Mus musculus (Mouse): Hadha, Trifunctional enzyme subunit alpha, mitochondrial (Q8BMS1; physiological direction left-to-right; by similarity)
- Rattus norvegicus (Rat): Hadha, Trifunctional enzyme subunit alpha, mitochondrial (Q64428; physiological direction left-to-right; by similarity)
- Sus scrofa (Pig): HADHA, Trifunctional enzyme subunit alpha, mitochondrial (Q29554; physiological direction left-to-right; by similarity)

These participants make up RHEA:47424: (2E,9Z)-octadecadienoyl-CoA + H2O = (3S)-hydroxy-(9Z-octadecenoyl)-CoA
Gene Ontology function: GO:0018812 3-hydroxyacyl-CoA dehydratase activity
Specific form of: a long-chain (3S)-3-hydroxy fatty acyl-CoA = a long-chain (2E)-enoyl-CoA + H2O (RHEA:78915)
